MNXR175064: xenobiotic-transporting ATPase

Reaction: (E)-roxithromycin (MNXM1364523) [side 1] + H(+) (MNXM1) [side 2] + ADP (MNXM40333) [side 2] + phosphate (MNXM9) [side 2] = (E)-roxithromycin (MNXM1364523) [side 2] + ATP (MNXM3) [side 2] + H2O (WATER) [side 2]
Mass and charge balanced. Transport between compartments.
Compounds:
- (E)-roxithromycin (MNXM1364523; chebi:48935), C41H76N2O15, charge 0, SMILES CC[C@H]1OC(=O)[C@H](C)[C@@H](O[C@H]2C[C@@](C)(OC)[C@@H](O)[C@H](C)O2)[C@H](C)[C@@H](O[C@@H]2O[C@H](C)C[C@H](N(C)C)[C@H]2O)[C@](C)(O)C[C@@H](C)/C(=N\OCOCCOC)[C@H](C)[C@@H](O)[C@]1(C)O
- H(+) (MNXM1; mnx:PROTON), H, charge 1, SMILES [H+]
- ADP (MNXM40333; chebi:456216), C10H12N5O10P2, charge -3, SMILES NC1=NC=NC2=C1N=CN2[C@@H]1O[C@H](COP(=O)([O-])OP(=O)([O-])[O-])[C@@H](O)[C@H]1O
- phosphate (MNXM9; chebi:43474), HO4P, charge -2, SMILES [H]OP(=O)([O-])[O-]
- ATP (MNXM3; chebi:30616), C10H12N5O13P3, charge -4, SMILES NC1=NC=NC2=C1N=CN2[C@@H]1O[C@H](COP(=O)([O-])OP(=O)([O-])OP(=O)([O-])[O-])[C@@H](O)[C@H]1O
- H2O (WATER; mnx:WATER), H2O, charge 0, SMILES [H]O[H]
EC numbers: 3.6.3.44 (Transferred entry: 7.6.2.2)

The same reaction in each source database:
- ModelSEED rxn18761 (xenobiotic-transporting ATPase; 3.6.3.44-RXN.ce.metaexp.CPD-13810_CPD-13810; ATP phosphohydrolase (steroid-exporting); ATP phosphohydrolase (xenobiotic-exporting); MDR protein; P-glycoprotein; PDR protein; multidrug-resistance protein; pleiotropic-drug-resistance protein; steroid-transporting ATPase): H2O [inside] + ATP [inside] + Roxithromycin [inside] = ADP [inside] + Phosphate [inside] + H+ [inside] + Roxithromycin [outside]
